Organism: Mus musculus
Source: CORUM
Purification: coimmunoprecipitation
Reference: PMID 12667443

Subunits (2):
- Bid (BH3 interacting domain death agonist): BH3-interacting domain death agonist
- Bak1 (BCL2-antagonist/killer 1): Bcl-2 homologous antagonist/killer 

Complex: tBID-BAK1 complex
Functions: apoptotic process; mitochondrion
